Caption: Graphical abstract of the effects of codeine and codeine cessation in gonado-spermotoxicity.
Paper: In vivo exposure to codeine induces reproductive toxicity: role of HER2 and p53/Bcl-2 signaling pathway. A.F. Ajayi, et al. Heliyon. 2020 Nov;6(11):e05589. PMC7695972, F9
Pathway figure: Graphical abstract of the effects of codeine and codeine cessation in gonado-spermotoxicity
